Type: complex
Organism: Homo sapiens

Targets:
- [this complex] up-regulates the quantity of zinc(2+) (chemical) by relocalization (indirect). PMID 29048339

Regulator: ZNT2-ZNT4 proton-coupled zinc antiporter complex
Identifier: SIGNOR-C688
Members: SLC30A2, SLC30A4